Osm (MGI:MGI:104749)
Organism: Mus musculus
Type: Gene Ontology causal activity model

Annotated activities:
- Osm has cytokine activity [PMID 15012602]
- Osm acts causally upstream of or within positive regulation of peptidyl-serine phosphorylation [GO_REF:0000008]
- Osm acts causally upstream of or within positive regulation of MAPK cascade [GO_REF:0000008]
- Osm acts causally upstream of or within negative regulation of hormone secretion [GO_REF:0000008]
- Osm acts causally upstream of or within behavioral response to pain [PMID 14985435]
- Osm acts causally upstream of or within response to heat [PMID 14985435]
- Osm acts causally upstream of or within positive regulation of peptidyl-tyrosine phosphorylation [GO_REF:0000008]
- Osm acts causally upstream of or within negative regulation of meiotic nuclear division [PMID 11203703]
- Osm acts causally upstream of or within positive regulation of transcription by RNA polymerase II [GO_REF:0000008]
- Osm acts causally upstream of or within positive regulation of apoptotic signaling pathway [PMID 15012602]
- Osm acts causally upstream of or within tyrosine phosphorylation of STAT protein [PMID 15012602]
- Osm acts causally upstream of or within peripheral nervous system development (results in development of dorsal root ganglion) [PMID 14985435]